Pathway figure: Selected network of 138 proteins that were found in a functional screen for proteins involved in the pathway in cancer (KEGG: hsa05200)
Paper: Large-Scale Proteomic Analysis of Follicular Lymphoma Reveals Extensive Remodeling of Cell Adhesion Pathway and Identifies Hub Proteins Related to the Lymphomagenesis. Kamila Duś-Szachniewicz, et al. Cancers (Basel). 2021 Feb;13(4):630. PMC7915278, F5
Possible Homo sapiens genes, matched automatically to the figure's text: FH, STK4, TRAF1, MAX, PIAS2, BIRC3, ARNT, MSH6, CHUK, IKBKB, MSH3, SLC2A1, NFKB2, IKBKG, CYCS, MSH2, PIAS1, CREBBP, PML, HDAC2, TRAF2, BCL2L1, SMAD2, BID, RBX1, MLH1, TGFBR2, AKT2, SPI1, EP300, TPR, TGFB2, MMP9, MTOR, CASP3, BCL2, RXRB, TFG, DVL2, TGFBR1, CTBP1, DVL3, PRKCA, PIK3R2, PIK3CA, TGFB1, CCDC6, CBL, PLCG1, KRAS, PIK3R1, WNT4, PIK3CG, RHOA, RALBP1, HSP90B1, KIT, GRB2, PLCG2, PTK2, BCR, RAC2, CDC42, RALA, JUP, CRKL, CRK, RALB, ITGA6, ARAF, CTNNA1, LAMC1, SOS2, LAMB3, LAMA3, AKT1, HSP90AA1, IGF1R, MAPK3, FN1, CTNNB1, RAC1, MAPK8, SMAD4, ITGAV, CDH1, ITGB1, CASP9, MAP2K1

Caption: (A) Selected network of 138 proteins that were found in a functional screen for proteins involved in the pathway in cancer (KEGG: hsa05200). The network was created with the use of the STRING database. Edges connecting proteins represent interactions between two proteins, and the line thickness indicates the strength of data support. Red, blue, and green nodes represent the mTOR signaling pathway, MAPK signaling pathway, and chemokine signaling pathway, respectively. The overlapping areas indicate the shared proteins of any two or three groups. (B) Top 20 proteins with the highest degree of connectivity belonging to the pathway in cancer in the entire experiment. (C) Top 20 DAPs with the highest degree of connectivity. Colored tags indicated the abundance increase (red) and decrease (green) in FL compared to normal B-cells.
